MNXR100425: GQ1balpha (cho) exchange

Reaction: a ganglioside GQ1balpha (d18:1(4E)) (MNXM147031) [side 1] = a ganglioside GQ1balpha (d18:1(4E)) (MNXM147031) [side 2]
Mass and charge balanced. Transport between compartments.
Compounds:
- a ganglioside GQ1balpha (d18:1(4E)) (MNXM147031; chebi:78572), C89H143N6O55*, charge -4, SMILES [*]C(=O)N[C@@H](CO[C@@H]1O[C@H](CO)[C@@H](O[C@@H]2O[C@H](CO)[C@H](O[C@@H]3O[C@H](CO[C@]4(C(=O)[O-])C[C@H](O)[C@@H](NC(C)=O)[C@H]([C@H](O)[C@H](O)CO)O4)[C@H](O)[C@H](O[C@@H]4O[C@H](CO)[C@H](O)[C@H](O[C@]5(C(=O)[O-])C[C@H](O)[C@@H](NC(C)=O)[C@H]([C@H](O)[C@H](O)CO)O5)[C@H]4O)[C@H]3NC(C)=O)[C@H](O[C@]3(C(=O)[O-])C[C@H](O)[C@@H](NC(C)=O)[C@H]([C@H](O)[C@@H](CO)O[C@]4(C(=O)[O-])C[C@H](O)[C@@H](NC(C)=O)[C@H]([C@H](O)[C@H](O)CO)O4)O3)[C@H]2O)[C@H](O)[C@H]1O)[C@H](O)/C=C/CCCCCCCCCCCCC

The same reaction in each source database:
- BiGG EX_gq1balpha_cho_e (GQ1balpha (cho) exchange): GQ1balpha [model boundary] = GQ1balpha [extracellular]
- BiGG GQ1BALPHAte_cho (Gq1balpha hs transport): GQ1balpha [extracellular] = GQ1balpha [cytosol]
- BiGG GQ1BALPHAtg_cho (Gq1balpha hs intracellular transport): GQ1balpha [Golgi] = GQ1balpha [cytosol]
